Reaction catalysed:
- trans-5-O-(4-coumaroyl)-D-quinate + reduced [NADPH--hemoprotein reductase] + O2 = 5-O-[(E)-caffeoyl]-D-quinate + oxidized [NADPH--hemoprotein reductase] + H2O + H(+)
Rhea reactions: trans-5-O-(4-coumaroyl)-D-quinate + reduced [NADPH--hemoprotein reductase] + O2 = 5-O-[(E)-caffeoyl]-D-quinate + oxidized [NADPH--hemoprotein reductase] + H2O + H(+) (RHEA:16265)

This is EC 1.14.14.96, 5-O-(4-coumaroyl)-D-quinate 3'-monooxygenase.
Other names: 5-O-(4-coumaroyl)-D-quinate/shikimate 3'-hydroxylase; CYP98A3
Class: Oxidoreductases (EC 1.-.-.-) > Acting on paired donors, with incorporation or reduction of molecular oxygen. The oxygen incorporated need not be derived from O2 (EC 1.14.-.-) > With reduced flavin or flavoprotein as one donor, and incorporation of one atom of oxygen (EC 1.14.14.-)
Comments:
- A cytochrome P450 (heme-thiolate) protein, found in plants.
- It also acts on trans-5-O-(4-coumaroyl)shikimate.
- Formerly EC 1.14.13.36.
